WDR38 (Homo sapiens): relations recorded in Comparative Toxicogenomics Database

WDR38 is affected by Licochalcone B [PMID 33647349]; Resveratrol [PMID 23557933]; aflatoxin B1 [PMID 30157460]; benzo[e]pyrene [PMID 30157460]; bisphenol A [PMID 31601247]; cadmium atom [PMID 35301059]; fulvestrant [PMID 31601247]; lead(0) [PMID 19921347]; methapyrilene [PMID 30157460]; sodium arsenite [PMID 34032870]; tebuconazole [PMID 30458266]; valproic acid [PMID 29154799].